Curated chemical-gene interactions, Comparative Toxicogenomics Database
Organism: Mus musculus

The compound results in increased expression of mRNA:
- Dmp1, Fosl1, Orm1, Phex, Prl2c3, Scarb1, Slc2a1, Tfrc, Vegfa (PMID 19000923)

The compound results in increased expression of protein:
- Cyp2a5 (PMID 9698299)

Interactions in context:
- [the compound results in increased abundance of Tin] inhibits the reaction [Hydrocortisone results in increased expression of TSC22D3 mRNA] (PMID 29957541)

Compound: stannous chloride (MeSH C023599)
